Participants:
- 2-hydroxyglutarate [2-hydroxyglutarate(2−)]: CHEBI:11596; formula C5H6O5, charge -2; SMILES O=C([O-])CCC(O)C(=O)[O-]
- NADP(+) [NADP(3−)]: CHEBI:58349; formula C21H25N7O17P3, charge -3; SMILES NC(=O)c1ccc[n+]([C@@H]2O[C@H](COP(=O)([O-])OP(=O)([O-])OC[C@H]3O[C@@H](n4cnc5c(N)ncnc54)[C@H](OP(=O)([O-])[O-])[C@@H]3O)[C@@H](O)[C@H]2O)c1
- 2-oxoglutarate [2-oxoglutarate(2−)]: CHEBI:16810; formula C5H4O5, charge -2; SMILES O=C([O-])CCC(=O)C(=O)[O-]
- NADPH [NADPH(4−)]: CHEBI:57783; formula C21H26N7O17P3, charge -4; SMILES NC(=O)C1=CN([C@@H]2O[C@H](COP(=O)([O-])OP(=O)([O-])OC[C@H]3O[C@@H](n4cnc5c(N)ncnc54)[C@H](OP(=O)([O-])[O-])[C@@H]3O)[C@@H](O)[C@H]2O)C=CC1
- H(+) [hydron]: CHEBI:15378; formula H, charge 1; SMILES [H+]
Reaction SMILES (left to right): O=C([O-])CCC(O)C(=O)[O-].NC(=O)C1=CC=C[N+]([C@@H]2O[C@H](COP(=O)([O-])OP(=O)([O-])OC[C@H]3O[C@@H](N4C=NC5=C4N=CN=C5N)[C@H](OP(=O)([O-])[O-])[C@@H]3O)[C@@H](O)[C@H]2O)=C1>>O=C([O-])CCC(=O)C(=O)[O-].NC(=O)C1=CN([C@@H]2O[C@H](COP(=O)([O-])OP(=O)([O-])OC[C@H]3O[C@@H](N4C=NC5=C4N=CN=C5N)[C@H](OP(=O)([O-])[O-])[C@@H]3O)[C@@H](O)[C@H]2O)C=CC1.[H+]
Status: approved, chemically balanced.

Enzymes curated in Swiss-Prot (3 proteins, 2 organisms):
- Escherichia coli (strain K12): hcxB, Hydroxycarboxylate dehydrogenase B (P30178; experimental; PMID:27941785); hcxA, Hydroxycarboxylate dehydrogenase A (P45579; experimental; PMID:27941785)
- Escherichia coli O157:H7: hcxB, Hydroxycarboxylate dehydrogenase B (P58409; by similarity)

Literature: PMID:27941785

These participants make up RHEA:52308: 2-hydroxyglutarate + NADP(+) = 2-oxoglutarate + NADPH + H(+)
General form of 1 reaction(s):
- (R)-2-hydroxyglutarate + NADP(+) = 2-oxoglutarate + NADPH + H(+) (RHEA:51192)
